Organism: Drosophila melanogaster

Steps in order:

Step 1. Cleavage
Reaction: Dpp:Scw:Sog:Tsg → Dpp:Scw + Tsg
Location: extracellular
Catalysed by: Tld
Where:
  Dpp:Scw:Sog:Tsg = complex of Dpp:Scw, Sog, Tsg
  Dpp:Scw = complex of Dpp, Scw
Evidence (PubMed): 18706811, 15797386, 16368928, 15916937
Leads to: step 2

Step 2. Binding
Reaction: Dpp:Scw [extracellular] + Tkv:Punt:Sax {form 1} [integral component of plasma membrane] → Dpp:Scw:Tkv:Punt:Sax [plasma membrane]
Where:
  Tkv:Punt:Sax {form 1} = complex of Tkv, 2 Punt (put), Sax
  Dpp:Scw:Tkv:Punt:Sax = complex of Dpp:Scw, Tkv:Punt:Sax {form 1}
Evidence (PubMed): 18706811, 15797386, 16368928, 15916937
Leads to: step 3

Step 3. Phosphorylation
Reaction: Tkv + Sax → Sax_p {phosphorylated} + Tkv_p {phosphorylated}
Location: integral component of plasma membrane
Catalysed by: Punt (put)
Evidence (PubMed): 9502733, 16368928
Leads to: step 4

Step 4. Phosphorylation
Reaction: Mad → Mad_p {phosphorylated}
Location: cytosol
Catalysed by: Sax_p {phosphorylated} [integral component of plasma membrane] | Tkv_p {phosphorylated} [integral component of plasma membrane]
Evidence (PubMed): 18706811, 9502733, 16368928, 9693372, 10950309
Leads to: step 5

Step 5. Binding
Reaction: Mad_p {phosphorylated} + Medea → Mad:Medea
Location: cytosol
Where:
  Mad:Medea = complex of Mad_p {phosphorylated}, Medea
Evidence (PubMed): 18706811, 9502733, 16368928, 10950309
Leads to: step 6

Step 6. Translocation
Reaction: Mad:Medea [cytosol] → Mad:Medea [nucleus]
Evidence (PubMed): 18706811, 9502733, 16368928
Leads to: step 7

Step 7. Binding
Reaction: p300/CBP + race gene + Mad:Medea → Mad:Medea:p300/CBP:responsive element of race
Location: nucleus
Where:
  p300/CBP: any of EP300, CREBBP, MAML3, SMARCA4, WT1, MAML1, MAML2
  race gene = complex of coding region of race (IMR_0003029) (DNA), responsive element of race (IGS_0000028) (DNA)
  Mad:Medea:p300/CBP:responsive element of race = complex of Mad:Medea, p300/CBP, race gene
Evidence (PubMed): 16368928
Leads to: step 8

Step 8. Transcription
Template: coding region of race (IMR_0003029) (DNA)
Product: mRNA of race (IGS_0000040)
Location: nucleus
Regulated by: Mad:Medea
Evidence (PubMed): 18706811, 15797386, 16368928

Members (10): Mad, Med, dpp, put, sax, scw, sog, tkv, tld, tsg
Homo sapiens genes: CREBBP, EP300, IGS_0000028, IGS_0000040, IMR_0003029, MAML1, MAML2, MAML3, SMARCA4, WT1

These steps make up the pathway: BMP signaling in Drosophila (dorsal midline) ( BMP signaling in Drosophila )
INOH (Pathway Commons 12) MI0034975; GO: BMP signaling pathway (GO:0030509)

Evidence (PubMed): 18706811, 15797386, 16368928, 15916937